Ligand: compound 5m [PMID: 20483621]
Type: synthetic organic

Targets:
ALK receptor tyrosine kinase [ALK] (inhibitor, inhibition; pIC50 8.0; human; PMID 20483621)
BMP2 inducible kinase [BMP2K] (inhibitor, inhibition; human; PMID 20483621)